# (D/LAra)1 (Gal)2 (Glc)1 (Neu5Gc)1 (Cer)1
KEGG glycan G05375

[Properties]
Mass: 925.8 (Cer)
Composition: (D/LAra)1 (Gal)2 (Glc)1 (Neu5Gc)1 (Cer)1

[Cross-references]
CCSD
GlyTouCan: G85225BS
JCGGDB: JCGG-STR011614
